Organism: Homo sapiens

Steps:

1. Defective G6PC does not hydrolyze glucose 6-phosphate
Glucose-6-phosphatase (G6PC) associated with the inner face of the endoplasmic reticulum membrane normally catalyzes the hydrolysis of glucose-6-phosphate to glucose and orthophosphate. Defects in glucose-6-phosphatase are the cause of glycogen storage disease type 1a. The three missense mutant forms of G6PC annotated here are examples of the many that have been described (Lei et al. 1993, 1995, Chou and Mansfield 2008).
Failed reaction: it does not take place, and no products form. Normal inputs: H2O + G6P
Location: endoplasmic reticulum lumen
Defective catalyst: G6PC mutants [endoplasmic reticulum membrane], lacking its normal glucose-6-phosphatase activity (EC 3.1.3.9)
Where:
  G6P = alpha-D-glucose 6-phosphate(2-)
  G6PC mutants = any of G6PC H119L (G6PC1), G6PC R170Q (G6PC1), G6PC R83C (G6PC1)
References, PMID: 18449899, 8211187

Genes (1): G6PC1

Pathway: GSD Ia
Reactome R-HSA-3274531

Part of: Glycogen storage diseases

Glucose-6-phosphatase (G6PC) associated with the inner face of the endoplasmic reticulum membrane normally catalyzes the hydrolysis of glucose-6-phosphate to glucose and orthophosphate. Defects in glucose-6-phosphatase are the cause of glycogen storage disease type Ia (Lei et al. 1993, 1995, Chou and Mansfield 2008).
References, PMID: 18449899, 8211187